Pathway figure: Biosynthesis pathway of hyaluronic acid in bacteria
Paper: Antimicrobial Activity Versus Virulence Potential of Hyaluronic Acid: Balancing Advantages and Disadvantages. Kamila Korzekwa, et al. Int J Mol Sci. 2025 Dec;26(23). PMC12691920, F2

Caption: Biosynthesis pathway of hyaluronic acid in bacteria. Glucose enters the cell via an ABC transporter and is subsequently phosphorylated to glucose-6-phosphate, which is then processed through two parallel branches. In one branch of the pathway, phosphoglucomutase and HasC/HasB convert glucose-1-phosphate into UDP-glucuronic acid. In the second branch, fructose-6-phosphate is transformed by GlmS, GlmM, and HasD/GlmU into UDP-N-acetyl-glucosamine. These two substrates are transferred to the membrane-bound synthase HasA, which alternately polymerizes them into a linear HA chain. The polymer is secreted outside the cell [7,48]. Created by BioRender.com [51]
